# IG;OtherNCR
Organism: Homo sapiens
Source: Surfaceome, subclasses

Members (3):
1. NCR1, NCR2, NCR3